Pathway figure: Proposed biosynthetic pathway leading to clavulanic acid and the 5S clavams in S
Paper: Alanylclavam Biosynthetic Genes Are Clustered Together with One Group of Clavulanic Acid Biosynthetic Genes in Streptomyces clavuligerus . Nathan J. Zelyas, et al. J Bacteriol. 2008 Dec;190(24):7957-7965. PMC2593231, FIG. 1

Caption: Proposed biosynthetic pathway leading to clavulanic acid and the 5S clavams in S. clavuligerus.
